A biochemical reaction

Equation
2,3,5-Trichloro-cis,cis-muconate <=> 2,5-Dichloro-carboxymethylenebut-2-en-4-olide + Hydrochloric acid

Compounds
- Hydrochloric acid (C01327, HCl)
- 2,3,5-Trichloro-cis,cis-muconate (C12833, C6H3Cl3O4)
- 2,5-Dichloro-carboxymethylenebut-2-en-4-olide (C12834, C6H2Cl2O4)

Substrate-product pairs
- 2,3,5-Trichloro-cis,cis-muconate / 2,5-Dichloro-carboxymethylenebut-2-en-4-olide (RC01687)

Pathways
- Chlorocyclohexane and chlorobenzene degradation (map00361)
- Metabolic pathways (map01100)
- Microbial metabolism in diverse environments (map01120)

Name of this reaction: 2-chloro-2,5-dihydro-5-oxofuran-2-acetate lyase
KEGG reaction R06834

Enzymes
- chloromuconate cycloisomerase (EC 5.5.1.7)

Orthologs
- chloromuconate cycloisomerase (K01860)

Comment
- tcbD
